Candidate Homo sapiens genes, from OCR of the figure and alias matching: TLR2, TLR4, TLR6, ATF6, XBP1, IL1B, TNF, BAX

Caption: Mycoplasma hyopneumoniae generates immune evasion by modulating the host immune system. Mhp271 can inhibit the GRP78-related signaling pathway, resulting in reduced expression of PBD-2. When recognized by Toll-like receptors, Mhp activates signaling pathways such as MAPK, inducing excessive inflammatory cytokine expression and ultimately leading to associated organ or tissue damage. Moreover, Mhp597 can promote the expression of related inflammatory cytokines, which are involved in regulating the inflammatory response. Furthermore, Mhp induces incomplete autophagy by regulating JNK- and PAK-signaling pathways. Mhp infection leads to apoptosis, through a process that involves the expression of ROS, NO, and Caspase-3. Meanwhile, the p38 MAPK- and Bax/Bcl-2 signaling pathways are activated
Paper: Research Progress on Immune Evasion of Mycoplasma hyopneumoniae. Bin Jiang, et al. Microorganisms. 2024 Jul;12(7). PMC11279058, F2
Pathway figure: Mycoplasma hyopneumoniae generates immune evasion by modulating the host immune system
